Fluconazole (JP18/USP/INN)
KEGG drug D00322
Also called: Diflucan (TN)

[Properties]
* Formula: C13H12F2N6O
* Exact mass: 306.1041
* Mol weight: 306.27

[Efficacy]
* Antifungal, Ergosterol biosynthesis inhibitor

[Diseases]
* Candidiasis
* Cryptococcal meningitis

[Targets]
* sterol 14alpha-demethylase

[Pathways of the targets]
* Steroid biosynthesis (ko00100)

[Interactions]
* CYP inhibition: CYP2C19, CYP2C9, CYP3A4

[Class]
* Antifungal
* DG01523  Triazole antifungal
* Metabolizing enzyme inhibitor
* DG01643  CYP2C9 inhibitor
* DG01933  CYP2C19 inhibitor
* DG02852  CYP3A/CYP3A4 inhibitor
* DG01522  CYP3A4 inhibitor

[Products]
* FLUCONAZOLE (A-S Medication Solutions), FLUCONAZOLE (A-S Medication Solutions), FLUCONAZOLE (A-S Medication Solutions), FLUCONAZOLE (A-S Medication Solutions), FLUCONAZOLE (A-S Medication Solutions), FLUCONAZOLE (A-S Medication Solutions), FLUCONAZOLE (A-S Medication Solutions), FLUCONAZOLE (ANI Pharmaceuticals), FLUCONAZOLE (American Health Packaging), FLUCONAZOLE (Asclemed USA), FLUCONAZOLE (Asclemed USA), FLUCONAZOLE (Aurobindo Pharma Limited), FLUCONAZOLE (Aurobindo Pharma Limited), FLUCONAZOLE (AvPAK), FLUCONAZOLE (Baxter Healthcare Company), FLUCONAZOLE (BluePoint Laboratories), FLUCONAZOLE (Bryant Ranch Prepack), FLUCONAZOLE (Bryant Ranch Prepack), FLUCONAZOLE (Bryant Ranch Prepack), FLUCONAZOLE (Bryant Ranch Prepack), FLUCONAZOLE (Bryant Ranch Prepack), FLUCONAZOLE (Bryant Ranch Prepack), FLUCONAZOLE (Bryant Ranch Prepack), FLUCONAZOLE (Bryant Ranch Prepack), FLUCONAZOLE (Bryant Ranch Prepack), FLUCONAZOLE (Bryant Ranch Prepack), FLUCONAZOLE (Bryant Ranch Prepack), FLUCONAZOLE (Cardinal Health 107), FLUCONAZOLE (Chartwell RX), FLUCONAZOLE (Coupler LLC), FLUCONAZOLE (Direct Rx), FLUCONAZOLE (Direct Rx), FLUCONAZOLE (Direct_Rx), FLUCONAZOLE (Dr. Reddy's Laboratories Limited), FLUCONAZOLE (Glenmark Pharmaceuticals), FLUCONAZOLE (Golden State Medical Supply), FLUCONAZOLE (Hikma Pharmaceuticals USA), FLUCONAZOLE (Hospira), FLUCONAZOLE (Major Pharmaceuticals), FLUCONAZOLE (Mylan Pharmaceuticals), FLUCONAZOLE (NorthStar Rx LLC), FLUCONAZOLE (NorthStar Rx LLC), FLUCONAZOLE (Northwind Health Company), FLUCONAZOLE (NuCare Pharmaceuticals), FLUCONAZOLE (NuCare Pharmaceuticals), FLUCONAZOLE (NuCare Pharmaceuticals), FLUCONAZOLE (NuCare Pharmaceuticals), FLUCONAZOLE (NuCare Pharmaceuticals), FLUCONAZOLE (NuCare Pharmaceuticals), FLUCONAZOLE (NuCare Pharmaceuticals), FLUCONAZOLE (NuCare Pharmaceuticals), FLUCONAZOLE (PD-Rx Pharmaceuticals), FLUCONAZOLE (PD-Rx Pharmaceuticals), FLUCONAZOLE (PD-Rx Pharmaceuticals), FLUCONAZOLE (PD-Rx Pharmaceuticals), FLUCONAZOLE (Pharmasource Meds), FLUCONAZOLE (Preferred Pharmaceuticals), FLUCONAZOLE (Preferred Pharmaceuticals), FLUCONAZOLE (Preferred Pharmaceuticals), FLUCONAZOLE (Preferred Pharmaceuticals), FLUCONAZOLE (Proficient Rx LP), FLUCONAZOLE (Proficient Rx LP), FLUCONAZOLE (Proficient Rx LP), FLUCONAZOLE (Proficient Rx LP), FLUCONAZOLE (Proficient Rx LP), FLUCONAZOLE (Proficient Rx LP), FLUCONAZOLE (Proficient Rx LP), FLUCONAZOLE (Proficient Rx LP), FLUCONAZOLE (Proficient Rx LP), FLUCONAZOLE (Proficient Rx LP), FLUCONAZOLE (Quality Care Products), FLUCONAZOLE (REMEDYREPACK), FLUCONAZOLE (REMEDYREPACK), FLUCONAZOLE (REMEDYREPACK), FLUCONAZOLE (REMEDYREPACK), FLUCONAZOLE (REMEDYREPACK), FLUCONAZOLE (REMEDYREPACK), FLUCONAZOLE (REMEDYREPACK), FLUCONAZOLE (Radha Pharmaceuticals), FLUCONAZOLE (Rising Pharma Holdings), FLUCONAZOLE (Rising Pharma Holdings), FLUCONAZOLE (ST. MARY'S MEDICAL PARK PHARMACY), FLUCONAZOLE (Sagent Pharmaceuticals), FLUCONAZOLE (Sagent Pharmaceuticals), FLUCONAZOLE (Slate Run Pharmaceuticals), FLUCONAZOLE (St. Mary's Medical Park Pharmacy), FLUCONAZOLE (Zhejiang Poly Pharm.), FLUCONAZOLE (Zydus Lifesciences Limited), FLUCONAZOLE (Zydus Pharmaceuticals (USA)), FLUCONAZOLE (direct rx), FLUCONAZOLE IN SODIUM CHLORIDE (Hospira)

[Classification]
* Anatomical Therapeutic Chemical (ATC) classification > D DERMATOLOGICALS > D01 ANTIFUNGALS FOR DERMATOLOGICAL USE > D01A ANTIFUNGALS FOR TOPICAL USE > D01AC Imidazole and triazole derivatives > D01AC15 Fluconazole
* Anatomical Therapeutic Chemical (ATC) classification > J ANTIINFECTIVES FOR SYSTEMIC USE > J02 ANTIMYCOTICS FOR SYSTEMIC USE > J02A ANTIMYCOTICS FOR SYSTEMIC USE > J02AC Triazole and tetrazole derivatives > J02AC01 Fluconazole
* USP drug classification > Antifungals > Fluconazole
* Therapeutic category of drugs in Japan > 6  Agents against pathologic organisms and parasites > 62  Chemotherapeutics > 629  Miscellaneous > 6290  Miscellaneous
* Drug groups > Antifungal > DG01523  Triazole antifungal > DG00371  Fluconazole
* Drug groups > Metabolizing enzyme inhibitor > DG01643  CYP2C9 inhibitor > DG00371  Fluconazole
* Drug groups > Metabolizing enzyme inhibitor > DG01933  CYP2C19 inhibitor > DG00371  Fluconazole
* Drug groups > Metabolizing enzyme inhibitor > DG02852  CYP3A/CYP3A4 inhibitor > DG01522  CYP3A4 inhibitor > DG00371  Fluconazole
* Drug classes > Antifungal > DG01523  Triazole antifungal
* Antimicrobials > Antifungals > Ergosterol biosynthesis inhibitor > Triazole
* Drugs listed in the Japanese Pharmacopoeia > Chemicals
* Drug metabolizing enzymes and transporters [br08309.html] > Drug metabolizing enzymes
* Prodrugs [br08324.html]

[Comment]
* Triazole derivative
* Same as: C07002
* Therapeutic category: 6290
* ATC code: D01AC15 J02AC01
* Chemical structure group: DG00371
* Product (DG00371): D00322<JP/US> D01429<JP>

[Cross-references]
* CAS: 86386-73-4
* PubChem: 7847388
* ChEBI: 46081
* PDB-CCD: TPF[PDBj]
* LigandBox: D00322
* NIKKAJI: J23.677B
